MNXR191230: GTP:3-phospho-D-glycerate 1-phosphotransferase

Reaction: GDP + (2R)-3-phospho-glyceroyl phosphate = GTP + (2R)-3-phosphoglycerate
Mass and charge balanced.
Compounds:
- GDP (MNXM1103285; chebi:58189), C10H12N5O11P2, charge -3, SMILES NC1=NC2=C(N=CN2[C@@H]2O[C@H](COP(=O)([O-])OP(=O)([O-])[O-])[C@@H](O)[C@H]2O)C(=O)N1
- (2R)-3-phospho-glyceroyl phosphate (MNXM1364464; chebi:57604), C3H4O10P2, charge -4, SMILES O=C(OP(=O)([O-])[O-])[C@H](O)COP(=O)([O-])[O-]
- GTP (MNXM1103553; chebi:37565), C10H12N5O14P3, charge -4, SMILES NC1=NC2=C(N=CN2[C@@H]2O[C@H](COP(=O)([O-])OP(=O)([O-])OP(=O)([O-])[O-])[C@@H](O)[C@H]2O)C(=O)N1
- (2R)-3-phosphoglycerate (MNXM727604; chebi:58272), C3H4O7P, charge -3, SMILES O=C([O-])[C@H](O)COP(=O)([O-])[O-]
EC numbers: 2.7.2.10 (phosphoglycerate kinase (GTP)); 2.7.2.3 (phosphoglycerate kinase)

The same reaction in each source database:
- KEGG R01517 (GTP:3-phospho-D-glycerate 1-phosphotransferase): GTP + 3-Phospho-D-glycerate <=> GDP + 3-Phospho-D-glyceroyl phosphate
- MetaCyc PHOSPHOGLYCERATE-KINASE-GTP-RXN: 3-phospho-D-glycerate + GTP = 3-phospho-D-glyceroyl phosphate + GDP
- Rhea 23332: (2R)-3-phosphoglycerate + GTP = (2R)-3-phospho-glyceroyl phosphate + GDP
- SABIO-RK 9393: GTP + 3-Phospho-D-glycerate = GDP + 3-Phospho-D-glyceroyl phosphate
- ModelSEED rxn01105 (GTP:3-phospho-D-glycerate 1-phosphotransferase; R01517; phosphoglycerate kinase (GTP)): GTP + 3-Phosphoglycerate = GDP + 1,3-Bisphospho-D-glycerate
